Glycine regulon
Staphylococcus carnosus subsp. carnosus TM300, RegPrecise 3

Biological process: Glycine metabolism
Effector: Glycine
Regulator family: RF00504
Regulog: Glycine - Staphylococcaceae
Regulator type: RNA regulatory element
Size: 4 genes in 1 operons
Method: comparative genomics reconstruction; positions are relative to the first gene's start codon

Regulated operons:
Operon gcvT-gcvP1-gcvP2-gcvP2
  Element: AATGATCAGTATTGG... at -214 (score 55.8)
  gcvT (Sca_1161): Aminomethyltransferase (glycine cleavage system T protein) (EC 2.1.2.10)
  gcvP1 (Sca_1160): Glycine dehydrogenase [decarboxylating] (glycine cleavage system P1 protein) (EC 1.4.4.2)
  gcvP2 (Sca_1159): Glycine dehydrogenase [decarboxylating] (glycine cleavage system P2 protein) (EC 1.4.4.2)
  gcvP2 (Sca_1158): Glycine dehydrogenase [decarboxylating] (glycine cleavage system P2 protein) (EC 1.4.4.2)
